Reaction: tRNA(Ala) (MNXM1091267) + L-alanine (MNXM1105732) + ATP (MNXM3) = diphosphate (MNXM11) + AMP (MNXM728294) + L-Alanyl-tRNA(Ala) (MNXM741209)
Not balanced or not checked.
Compounds:
- tRNA(Ala) (MNXM1091267; rheaG:9657)
- L-alanine (MNXM1105732; chebi:57972), C3H7NO2, charge 0, SMILES C[C@H]([NH3+])C(=O)[O-]
- ATP (MNXM3; chebi:30616), C10H12N5O13P3, charge -4, SMILES NC1=NC=NC2=C1N=CN2[C@@H]1O[C@H](COP(=O)([O-])OP(=O)([O-])OP(=O)([O-])[O-])[C@@H](O)[C@H]1O
- diphosphate (MNXM11; chebi:33019), HO7P2, charge -3, SMILES [H]OP(=O)([O-])OP(=O)([O-])[O-]
- AMP (MNXM728294; chebi:456215), C10H12N5O7P, charge -2, SMILES NC1=NC=NC2=C1N=CN2[C@@H]1O[C@H](COP(=O)([O-])[O-])[C@@H](O)[C@H]1O
- L-Alanyl-tRNA(Ala) (MNXM741209; biggM:alatrna), C13H18N6O4*, charge 1, SMILES [*]CC1OC(N2C=NC3=C2N=CN=C3N)C(OC(=O)C(C)[NH3+])C1O

The same reaction in each source database:
- Rhea: tRNA(Ala) + L-alanine + ATP = L-alanyl-tRNA(Ala) + AMP + diphosphate

Names: alanine--tRNA ligase
EC numbers: 6.1.1.7 (alanine--tRNA ligase)
Source identifiers: Rhea 12540
MetaNetX MNXR165537
